Relations of Homo sapiens SLC1A4 in Comparative Toxicogenomics Database, through Pathway Commons
Gene-to-gene relations here were derived automatically, often by joining two papers through a shared chemical. They need not mean that one gene acts on the other.

SLC1A4 has its expression controlled by EGF [PMID 24758408]; NOG [PMID 27188386]; PPARA [PMID 19710929]; TP53 [PMID 19946333].
SLC1A4 is affected by 17beta-estradiol [PMID 15757668, 24758408, 31614463, 32145629]; 2,3,7,8-tetrachlorodibenzodioxine [PMID 29704546]; AM-251 [PMID 16500647]; CH-223191 [PMID 29704546]; Copper [PMID 20971185]; Dasatinib [PMID 20579391]; Enterolactone [PMID 19167446]; FR900359 [PMID 37730182]; N(alpha)-methyl-L-tryptophan [PMID 31054353]; N-methyl-4-phenylpyridinium [PMID 24810058]; Resveratrol [PMID 19167446]; S-(1,2-dichlorovinyl)-L-cysteine [PMID 33725128]; Vanadium [PMID 19000753]; Zinc deficiency [PMID 22171008]; acrylamide [PMID 32763439]; aflatoxin B1 [PMID 27153756]; all-trans-retinoic acid [PMID 33167477]; aristolochic acid A [PMID 33212167]; benzo[a]pyrene [PMID 14625279, 19770486, 21715664, 27901495, 30453624, 32234424 and 1 more]; benzo[a]pyrene diol epoxide I [PMID 19150397]; bisphenol A [PMID 21786754, 24901218, 30248606, 30903817, 32145629]; cadmium dichloride [PMID 25596134]; carbamazepine [PMID 25979313]; chloroacetaldehyde [PMID 25596134]; cidofovir anhydrous [PMID 25596134].
SLC1A4 is affected by cisplatin [PMID 25596134, 27594783]; clodronic acid [PMID 25596134]; copper(II) sulfate [PMID 19549813]; coumestrol [PMID 19167446]; crocidolite asbestos [PMID 25351596]; cyclosporin A [PMID 20106945, 25224403, 25562108, 25596134, 27989131, 33631201]; dioxygen [PMID 25596134]; dorsomorphin [PMID 27188386]; ethyl methanesulfonate [PMID 23649840]; ethylparaben [PMID 37690743]; formaldehyde [PMID 27664576]; genistein [PMID 15757668, 26865667]; ibuprofen [PMID 25596134]; lamivudine [PMID 15784690]; lucanthone [PMID 21148553]; mercury dibromide [PMID 26272509, 27188386]; methyl methanesulfonate [PMID 23649840, 26011545]; methylarsonous acid [PMID 24625837]; methylmercury chloride [PMID 23179753, 23458150]; motexafin gadolinium [PMID 16357179]; ochratoxin A [PMID 30559759]; paracetamol [PMID 17585979, 29067470, 32479839, 33387578]; perfluorononanoic acid [PMID 32588087]; perfluorooctane-1-sulfonic acid [PMID 32588087, 36864359]; phenylmercury acetate [PMID 26272509, 27188386].
SLC1A4 is affected by pirinixic acid [PMID 19710929]; progesterone [PMID 21795739]; prothioconazole [PMID 35048155]; ribonucleotide; silicon dioxide [PMID 25351596]; sodium arsenite [PMID 12760830, 25270620, 29301061, 29361514, 34032870]; sunitinib [PMID 31533062]; tert-butyl hydroperoxide [PMID 15336504]; thapsigargin [PMID 22378314, 29453283]; thifluzamide [PMID 33512557]; tunicamycin [PMID 22378314, 29453283, 33545341]; valproic acid [PMID 23179753, 24383497, 24935251, 25979313, 26272509, 27188386 and 2 more]; vorinostat [PMID 27188386]; zidovudine [PMID 15784690, 24292225]; zinc acetate [PMID 16357179].